MNXR134703: reaction in the MetaNetX namespace

Reaction: 2 dTDP + 124-1 = dTDP-beta-L-rhodinose + dTDP-beta-D-olivose + 104-2
Not balanced or not checked.
Compounds:
- dTDP (MNXM152; chebi:58369), C10H13N2O11P2, charge -3, SMILES CC1=CN([C@H]2C[C@H](O)[C@@H](COP(=O)([O-])OP(=O)([O-])[O-])O2)C(=O)NC1=O
- 124-1 (MNXM9687; chebi:31055), C37H44O14, charge 0, SMILES C[C@@H]1O[C@@H](O[C@@H]2C[C@H](C3=CC=C4C(=O)C5=C(C=C(O)C6=C5C(=O)C[C@](C)(O)C6)C(=O)C4=C3O)O[C@H](C)[C@H]2O)CC[C@@H]1O[C@H]1C[C@@H](O)[C@H](O)[C@@H](C)O1
- dTDP-beta-L-rhodinose (MNXM3590; chebi:32341), C16H26N2O13P2, charge 0, SMILES CC1=CN([C@H]2C[C@H](O)[C@@H](COP(=O)(O)OP(=O)(O)O[C@@H]3CC[C@H](O)[C@H](C)O3)O2)C(=O)NC1=O
- dTDP-beta-D-olivose (MNXM5729; seedM:cpd09196)
- 104-2 (MNXM6629; chebi:31051), C25H24O9, charge 0, SMILES C[C@H]1O[C@@H](C2=CC=C3C(=O)C4=C5C(=O)C[C@](C)(O)CC5=C(O)C=C4C(=O)C3=C2O)C[C@@H](O)[C@@H]1O

The same reaction in each source database:
- ModelSEED rxn04497: 104-2 + dTDP-beta-D-olivose + dTDP-beta-L-rhodinose = 2 dTDP + 124-1
